Organism: Homo sapiens

Ligands in cell-cell communication lists:
1. [this receptor] (Contactin-2): listed by CellChatDB v2, ConnectomeDB2025, NicheNet v1, NicheNet v2; CNTN signalling; cell-cell contact; KEGG: hsa04514; PMID 12139915
2. CNTN1 (Contactin-1): listed by Baccin 2019 (via LIANA), Cellinker (via LIANA), OmniPath ligrecextra; most lists have ligand and receptor the other way round; PMID 12139915
3. NCAM1 (Neural cell adhesion molecule 1): listed by ConnectomeDB2025, NicheNet v1; inferred from the human pair; predicted; PMID 12139915, 8663515
4. CNTNAP2 (Contactin-associated protein-like 2): listed by Baccin 2019 (via LIANA); most lists have ligand and receptor the other way round
5. IGKV1-16 (Immunoglobulin kappa variable 1-16): listed by Cellinker (via LIANA)
6. L1CAM (Neural cell adhesion molecule L1): listed by NicheNet v1; most lists have ligand and receptor the other way round; predicted
7. NCAN (Neurocan core protein): listed by ConnectomeDB2025; inferred from the human pair; PMID 8663515
8. NRCAM (Neuronal cell adhesion molecule): listed by ConnectomeDB2025; most lists have ligand and receptor the other way round; inferred from the human pair; PMID 1720120
9. PTPRZ1 (Receptor-type tyrosine-protein phosphatase zeta): listed by ConnectomeDB2025; inferred from the human pair; PMID 8663515
10. SEMA3A (Semaphorin-3A): listed by ConnectomeDB2025; inferred from the human pair; PMID 26633812
11. TNC (Tenascin): listed by ConnectomeDB2025; inferred from the human pair; PMID 8663515

Receptor: CNTN2
Protein name: Contactin-2